Organism: Homo sapiens
Category: Metabolic

Summary
Metabolites of Clobetasol propionate are predicted with biotransformer.

Proteins
Cytochrome P450 3A4 (CYP3A4, P08684)

Compounds and other labels in the diagram
Liver

References
PMID 35536252

Pathway: Clobetasol propionate Predicted Metabolism Pathway new (PW176007)